# Exon junction complex (mRNA splicing-dependent)

Organism: Homo sapiens

## Subunits
Pre-mRNA-processing-splicing factor 8 (PRPF8, UniProt Q6P2Q9). Functions as a scaffold that mediates the ordered assembly of spliceosomal proteins and snRNAs. Required for the assembly of the U4/U6-U5 tri-snRNP complex. Functions as scaffold that positions spliceosomal U2, U5 and U6 snRNAs at splice sites on pre-mRNA substrates, so that splicing can occur. Interacts with both the 5' and the 3' splice site.
Serine/arginine repetitive matrix protein 1 (SRRM1, UniProt Q8IYB3). Part of pre- and post-splicing multiprotein mRNP complexes. Involved in numerous pre-mRNA processing events. Promotes constitutive and exonic splicing enhancer (ESE)-dependent splicing activation by bridging together sequence-specific (SR family proteins, SFRS4, SFRS5 and TRA2B/SFRS10) and basal snRNP (SNRP70 and SNRPA1) factors of the spliceosome. Stimulates mRNA 3'-end cleavage independently of the formation of an exon junction complex. Binds both pre-mRNA and spliced mRNA 20-25 nt upstream of exon-exon junctions. Binds RNA and DNA with low sequence specificity and has similar preference for either double- or single-stranded nucleic acid substrates.